# DG-041
Type: synthetic organic

Targets:
- EP3 receptor [PTGER3] (antagonist; pKi 9.9; human; EP3-II isoform; PMID 18632791)
- EP3 receptor [PTGER3] (antagonist; pKi 9.5; human; EP3-III isoform; PMID 18632791)
- EP3 receptor [PTGER3] (antagonist; pKi 10.1; human; EP3-I isoform; PMID 18632791)
- EP3 receptor [PTGER3] (antagonist, selective; pKi 8.4; human; PMID 19486006)